MNXR107650: R02663

Reaction: 2-methylpropanoyl-CoA (MNXM1104531) = branched-chain fatty acid (MNXM5646)
Not balanced or not checked.
Compounds:
- 2-methylpropanoyl-CoA (MNXM1104531; chebi:57338), C25H38N7O17P3S, charge -4, SMILES CC(C)C(=O)SCCNC(=O)CCNC(=O)[C@H](O)C(C)(C)COP(=O)([O-])OP(=O)([O-])OC[C@H]1O[C@@H](N2C=NC3=C2N=CN=C3N)[C@H](O)[C@@H]1OP(=O)([O-])[O-]
- branched-chain fatty acid (MNXM5646; chebi:35819)

The same reaction in each source database:
- KEGG R02663: 2-Methylpropanoyl-CoA <=> Branched chain fatty acid
- ModelSEED rxn06211 (R02663): Isobutyryl-CoA = Branched chain fatty acid
